ACE2 (Homo sapiens): relations recorded in PhosphoSitePlus

ACE2 has its phosphorylation controlled by CSNK2A1 [PMID 20484496, 37292255]; MAP4K3 [PMID 33436498, 35894122].